hps6 (ZFIN:ZDB-GENE-100927-1)
GO-CAM causal activity model. Organism: Danio rerio.

Annotated activities:
- hps6 has protein binding; input hps5 [physical interaction: PMID 23893484]